Biosynthesis of carotenoid in Paracoccus sp. N81106

Organism: Paracoccus sp. N81106 (NCBI taxon 81397)
Biosynthetic class: terpene
Locus: AB206672.1
Annotation: completeness unknown, quality questionable.

Compounds
carotenoid: C46H90O6, 738.6737 Da; SMILES C[C@H](CCCCC(C)CCC[C@@H](C)CCCC(C)CCC=C(C)C)CCC[C@H](C)CCC[C@H](C)CCCC(C)(C)O[C@@H]1[C@@H]([C@H]([C@@H]([C@H](O1)CO)O)O)O; database ids pubchem:446841

Genes, in cluster order
idi (BAE47464.1; 360 aa, + strand): IPP isomerase
crtW (BAE47465.1; 242 aa, + strand): beta-carotene ketolase
crtZ (BAE47466.1; 162 aa, + strand): beta-carotene hydroxylase
crtY (BAE47467.1; 386 aa, + strand): lycopene cyclase. predicted role: biosynthetic; domains Lycopene_cycl
crtI (BAE47468.1; 501 aa, + strand): phytoene desaturase. predicted role: biosynthetic, additional; domains DAO
crtB (BAE47469.1; 304 aa, + strand): phytoene synthase. predicted role: biosynthetic; domains phytoene_synt
crtE (BAE47470.1; 293 aa, - strand): GGPP synthase. predicted role: biosynthetic, additional
crtX (BAE47471.1; 415 aa, - strand): carotenoid glucosyltransferase. predicted role: biosynthetic, additional; domains Glycos_transf_1

References: PMID 7733978, PMID 7592436